Organism: Homo sapiens

Steps, following the curated links (steps without a link are placed after those that make their inputs):

Step 1: SodC reduces superoxide to H2O2
2 O2.- + 2 H+ → O2 + H2O2
Compartment: cytosol
Enzyme or catalyst: SodC dimer [plasma membrane], superoxide dismutase activity (EC 1.15.1.1)
Copper-containing superoxide dismutase is localized in the plasma membrane of the bacterium where it catalyzes the reduction of superoxide (Wu et al. 1998).
Where:
  O2.- = superoxide
  SodC dimer = complex of 2 SodC, 2 Cu2+
Evidence (PubMed): 9849904
Leads to: step 5, step 6, step 3

Step 2: SodB reduces superoxide to H2O2
2 O2.- + 2 H+ → O2 + H2O2
Compartment: cytosol
Enzyme or catalyst: SodB tetramer, superoxide dismutase activity (EC 1.15.1.1)
Iron-containing superoxide dismutase is localized both within and without the bacterium where it catalyzes the reduction of superoxide (Zhang et al. 1991).
Where:
  SodB tetramer = complex of 4 SodB, 4 Fe2+
Evidence (PubMed): 1904126
Leads to: step 5, step 6, step 3

Step 3: H2O2 gets scavenged by unsaturated lipid
Unsaturated lipid + H2O2 → Lipid-OOH
Compartment: cytosol
Due to their abundance in Mycobacteria, lipids fulfill a buffering role in the tolerance of antioxidants. Lipid production is triggered by oxidative stress. The peroxidated lipid can be reduced by AhpC (Chauhan & Mande 2001).
Evidence (PubMed): 11171096
Leads to: step 4

Step 4: AhpC reduces peroxidated lipids
Lipid-OOH + AhpC → Lipid-OH + AhpC(ox.) + H2O
Compartment: cytosol
Enzyme or catalyst: AhpC hexamer, NADH-dependent peroxiredoxin activity (EC 1.11.1.26)
Reduction of peroxidated lipids depends on reduced AhpC, the only alkyl hydoperoxidase in Mtb (Chauhan & Mande 2001).
Where:
  AhpC(ox.): with L-cystine (cross-link) at 174, L-cystine (cross-link) at 176
  AhpC hexamer = complex of 6 AhpC
Evidence (PubMed): 11171096
Leads on, in another pathway, to: AhpD reactivates AhpC; TrxA reactivates AhpC

Step 5: KatG reduces H2O2
2 H2O2 → O2 + 2 H2O
Compartment: cytosol
Enzyme or catalyst: KatG dimer, catalase activity (EC 1.11.1.6)
Another important antioxidant activity is the KatG catalase/peroxidase which also activates the anti-tuberculosis drug isoniazid (Nagy et al. 1997).
Where:
  KatG dimer = complex of 2 ferroheme, 2 KatG
  ferroheme = ferroheme b(2-)
Evidence (PubMed): 9395452

Step 6: AhpC reduces H2O2
AhpC + H2O2 → AhpC(ox.) + 2 H2O
Compartment: cytosol
Enzyme or catalyst: AhpC hexamer, peroxidase activity (EC 1.11.1.7)
The versatile AhpC reduces hydrogen peroxide to water (Bryk et al. 2002).
Evidence (PubMed): 11799204
Leads on, in another pathway, to: AhpD reactivates AhpC; TrxA reactivates AhpC

Step 7: SodB gets secreted
SodB [cytosol] → SodB [periplasmic space]
Enzyme or catalyst: Sec complex [plasma membrane], ATPase-coupled transmembrane transporter activity (EC 7.2.2)
Superoxide dismutase SodB is secreted via the Sec transport complex (Braunstein et al. 2003).
Where:
  Sec complex = complex of SecF, 4 SecE, 4 SecY, 4 SecG, 2 SecA1, SecD, SecA2
Evidence (PubMed): 12675804

Members (0): 
Mycobacterium tuberculosis H37Rv genes: ahpC, katG, secA1, secA2, secD, secE, secF, secG, secY, sodB, sodC

These steps make up the pathway: Tolerance of reactive oxygen produced by macrophages
Reactome R-HSA-1222387; GO: symbiont defense to host-produced reactive oxygen species (GO:0052164)

Parent pathway: Latent infection - Other responses of Mtb to phagocytosis

The expression of AhpC in Mycobacteria does not correlate with virulence; instead, the most important parts of the antioxidant system in Mtb appear to be the lipid cell wall, the enzymes SodB/SodC (superoxide dismutases), and the catalase/peroxidase KatG. Together with the enzyme system that acts on nitrosative stress and the sequestration of iron, these appear to be critical in defending against the macrophage's production of ROS/RNS, and enable the bacterium to exist in the phagosome for extended periods (Zahrt & Deretic 2002).
Evidence (PubMed): 11970850